# TPP regulon

Organism: Clostridium butyricum 5521
Source: RegPrecise 3
Regulator type: RNA regulatory element
Size: 9 genes in 3 operons
Method: comparative genomics reconstruction; positions are relative to the first gene's start codon

Regulated operons:
- tenA-thiZ-thiX. Element: CAAAAATAACTAGGG... at -248 (score 76.1). Genes: tenA (CBY_0917): Thiaminase II (EC 3.5.99.2); thiZ (CBY_0916): Thiamin ABC transporter, ATPase component; thiX (CBY_0915): Thiamin ABC transporter, transmembrane component.
- thiT. Element: AAGTGTGCTAGGGGT... at -186 (score 70.2). Genes: thiT (CBY_0451): Substrate-specific component ThiT of thiamin ECF transporter.
- thiW-thiD-thiC-thiM-thiE. Element: TAGATAACTAGGGGA... at -200 (score 67.6). Genes: thiW (CBY_1699): Substrate-specific component ThiW of predicted thiazole ECF transporter; thiD (CBY_1700): Phosphomethylpyrimidine kinase (EC 2.7.4.7); thiC (CBY_1701): Thiamine biosynthesis protein ThiC; thiM (CBY_1702): Hydroxyethylthiazole kinase (EC 2.7.1.50); thiE (CBY_1703): Thiamin-phosphate pyrophosphorylase (EC 2.5.1.3).

Biological process: Thiamine biosynthesis
Effector: Thiamine pyrophosphate
Regulator family: RF00059
Regulog: TPP - Clostridiaceae
